cytochalasin E biosynthetic gene cluster (FunBGCs FBGC00260)

Organism: Aspergillus clavatus NRRL 1
Core enzymes: PKS-NRPS

Genes, in cluster order
- ccsR (ACLA_078640; EAW09115.1): transcription factor CcsR
- ccsB (ACLA_078650; EAW09116.1): FAD-dependent monooxygenase CcsB
- ccsA (ACLA_078660; EAW09117.1): polyketide synthase-nonribosomal peptide synthetase CcsA
- ccsD (ACLA_078670; EAW09118.1): cytochrome P450 monooxygenase CcsD
- ccsE (ACLA_078680; EAW09119.1): hydrolase CcsE
- ccsF (ACLA_078690; EAW09120.1): Diels-Alderase CcsF
- ccsC (ACLA_078700; EAW09121.1): trans-acting enoylreductase CcsC
- ccsG (ACLA_078710; EAW09122.1): cytochrome P450 monooxygenase CcsG

References: PMID 21983160, doi:10.1016/j.ymben.2011.09.008